Pathway figure: Biosynthetic pathway of ART in A. annua
Paper: Dihydroartemisinic acid dehydrogenase-mediated alternative route for artemisinin biosynthesis. Zizheng Guo, et al. Nat Commun. 2025;16(NA). PMC12022088, F1

Caption: IPP: Iopentenyl pyrophosphate; DMAPP: Dimethylpropenyl pyrophosphate; FPP: Farnesyl pyrophosphate; AD: Amorpha-4,11-diene; AOH: Artemisinol; AO: Artemisinic aldehyde; AA: Artemisinic acid; ART-B: Artemisinin B; DHAO: Dihydroartemisinic aldehyde; DHAA: Dihydroartemisinic acid; ART: Artemisinin; IDI1: Isopentenyl isomerase; FPS: Farnesyl pyrophosphate synthase; ADS: Amorpha-4,11-diene synthase; CPR: Cytochrome P450 reductase; DBR2: Artemisinic aldehyde Δ11(13) double bond reductase; ALDH1: Aldehyde dehydrogenase. Black arrows indicated the routes that had been reported, while red arrows indicated the routes that were unclear
